Organism: Arabidopsis thaliana
Source: ATRM (Arabidopsis Transcriptional Regulatory Map)

Activated targets (2):
- HIS1-3 (AT2G18050), histone H1-3: PMID 16284313
- LTI65 (AT5G52300), CAP160 protein: PMID 16284313, 11005831, 12084834

Repressed targets (3):
- ADH1 (AT1G77120), alcohol dehydrogenase 1: PMID 15516505
- SUS1 (AT5G20830), sucrose synthase 1: PMID 15516505
- LTI78 (AT5G52310), low-temperature-responsive protein 78 (LTI78) / desiccation-responsive protein 29A (RD29A): PMID 15516505

Regulon: ABF2 regulon
Regulator gene: AT1G45249, abscisic acid responsive elements-binding factor 2
